Pathway: L-tryptophan biosynthesis
Organism: Chloroflexus aurantiacus (strain ATCC 29364 / DSM 637 / Y-400-fl)

Class: Amino-acid biosynthesis

Sub-pathway: L-tryptophan from chorismate
Step 2 of 5: Anthranilate phosphoribosyltransferase, gene trpD (Chy400_1896), UniProt B9LEV9, EC 2.4.2.18
  N-(5-phospho-beta-D-ribosyl)anthranilate + diphosphate = 5-phospho-alpha-D-ribose 1-diphosphate + anthranilate [RHEA:11768]
  Cofactors: Mg(2+)
  Evidence for the pathway: by sequence model
Step 5 of 5: Tryptophan synthase alpha chain, gene trpA (Chy400_0739), UniProt B9LKB2, EC 4.2.1.20
  (1S,2R)-1-C-(indol-3-yl)glycerol 3-phosphate + L-serine = D-glyceraldehyde 3-phosphate + L-tryptophan + H2O [RHEA:10532]
  Evidence for the pathway: by sequence model
